Pathway figure: Crosstalk between mTOR and AMPK
Paper: Evaluating synergistic effects of metformin and simvastatin on ovarian cancer cells. Sara Mikhael, et al. PLoS One. 2024;19(3). PMC10942021, F9
Text mining of the figure suggests these Homo sapiens genes: INS, TRADD, ATP6V1D, TSC1, TSC2, FOXO3, SKP2, CDK2, RHOA

Caption: mTOR (mammalian target of rapamycin) and AMPK (AMP-activated protein kinase) are found to be enriched in KEGG (Kyoto Encyclopedia of Genes and Genomes) analysis. Colored genes are found to be enriched in those pathways and are found to be regulated in the combination arm exclusively. Green highlighted genes are found to be upregulated by the combination. Red highlighted genes are found to be downregulated by the combination. Yellow highlighted gene (RhoA) was shown to be upregulated in OVCAR-3 but downregulated in SK-OV-3. DEGs enriched in AMPK include PI3K and FOXO3. According to KEGG, FOXO3 is a direct target of AMPK forming a positive feedback loop. DEGs enriched in mTOR signaling pathway include ATP6V1D, PI3K, SKP2, TNF that control mTOR signaling pathway through different trails. KEGG analysis shows that RhoA is a direct target of mTORC2. PI3K is activated by insulin receptor substrate 1 (IRS1), a signaling protein that is phosphorylated and activated upon the interaction between insulin growth factor and its receptor or even by SCF (c-kit ligand) that is also shown to be targeted by the combination of MTF and SIM. Activated PI3K activates mTORC2 by direct phosphorylation or by indirect activation via IKKα. Second it activates AKT which in turn activates mTORC1 directly or indirectly via inhibition of TSC2 or IKKα. SKP2 inhibits FOXO3, p21, p27, RagA/B, C/D and activates cyclin E, CDK2 and AKT. ATP6V1D activates RagA/B and Rag C/D; dotted arrow: indirect activation (Original figure)
